Curated chemical-gene interactions, Comparative Toxicogenomics Database
Organism: Rattus norvegicus

The compound results in increased expression of protein:
- Fshb, Il6, Lhb, Tfam, Tnf, Tp53, Ucp2 (PMID 32911041)
- Got1, Gpt (PMID 37045926)
- Casp3 (PMID 35187746)
- Il1b (PMID 36265761)
- Nfkb1 (PMID 39106537)

The compound affects the expression of mRNA:
- Foxp3, Ifng, Il10, Tbx21, Tgfb1, Tnf (PMID 32534510)

The compound results in increased expression of mRNA:
- Nfkb1, Tlr2, Tlr4, Tnf (PMID 37045926)
- Ache (PMID 36265761)

The compound results in decreased expression of protein:
- Alpl, Sod1 (PMID 37045926)
- Hmox1, Nfe2l2 (PMID 39106537)
- Cat (PMID 36265761)

The compound results in increased activity of protein:
- Casp3, Xdh (PMID 32911041)
- Ache (PMID 35187746)

The compound results in decreased expression of mRNA:
- Ar (PMID 39106537)
- Nfe2l2 (PMID 36265761)

The compound results in decreased activity of protein:
- Cat (PMID 32911041)
- Dao (PMID 20952482)

Interactions in context:
- Ascorbic Acid inhibits the reaction [the compound results in increased activity of ACHE protein] (PMID 35187746)
- Coconut Oil affects the reaction [the compound results in increased expression of ACHE mRNA] (PMID 38243570)
- [Zinc Sulfate results in increased abundance of Zinc] inhibits the reaction [the compound results in decreased expression of AR mRNA] (PMID 39106537)
- the compound promotes the reaction [Cocaine results in increased phosphorylation of and results in increased activity of CAMK2A protein] (PMID 17609678)
- Ascorbic Acid inhibits the reaction [the compound results in increased expression of CASP3 protein] (PMID 35187746)
- [Zinc Sulfate results in increased abundance of Zinc] inhibits the reaction [the compound results in increased expression of CASP3 protein] (PMID 39106537)
- Ascorbic Acid inhibits the reaction [the compound results in decreased activity of CAT protein] (PMID 35187746)
- Coconut Oil inhibits the reaction [the compound results in decreased expression of CAT protein] (PMID 38243570)
- [Zinc Sulfate results in increased abundance of Zinc] inhibits the reaction [the compound results in decreased activity of CAT protein] (PMID 39106537)
- [Zinc Sulfate results in increased abundance of Zinc] inhibits the reaction [the compound results in decreased expression of CAT protein] (PMID 36265761)
- [Zinc Sulfate results in increased abundance of Zinc] inhibits the reaction [the compound results in decreased expression of HMOX1 protein] (PMID 39106537)
- [Food Preservatives results in increased abundance of the compound] which results in increased expression of IFNG mRNA (PMID 32179172)
- [Food Preservatives results in increased abundance of the compound] which results in increased expression of IL10 mRNA (PMID 32179172)
- Coconut Oil inhibits the reaction [the compound results in increased expression of IL1B protein] (PMID 38243570)
- [Food Preservatives results in increased abundance of the compound] which results in increased expression of IL1B mRNA (PMID 32179172)
- [Zinc Sulfate results in increased abundance of Zinc] inhibits the reaction [the compound results in increased expression of IL1B protein] (PMID 36265761, 39106537)
- [Food Preservatives results in increased abundance of the compound] which results in increased expression of IL6 mRNA (PMID 32179172)
- Coconut Oil inhibits the reaction [the compound results in decreased expression of NFE2L2 mRNA] (PMID 38243570)
- [Zinc Sulfate results in increased abundance of Zinc] inhibits the reaction [the compound results in decreased expression of NFE2L2 mRNA] (PMID 36265761)
- [Zinc Sulfate results in increased abundance of Zinc] inhibits the reaction [the compound results in decreased expression of NFE2L2 protein] (PMID 39106537)
- Coconut Oil affects the reaction [the compound results in increased expression of NFKB1 mRNA] (PMID 38243570)
- [Zinc Sulfate results in increased abundance of Zinc] inhibits the reaction [the compound results in increased expression of NFKB1 protein] (PMID 39106537)
- Ascorbic Acid inhibits the reaction [the compound results in increased expression of TNF protein] (PMID 35187746)
- [Food Preservatives results in increased abundance of the compound] which results in increased expression of TNF mRNA (PMID 32179172)
- [Zinc Sulfate results in increased abundance of Zinc] inhibits the reaction [the compound results in increased expression of TNF protein] (PMID 39106537)

Effects on cell and tissue processes:
- the compound results in decreased 17-beta-ketosteroid reductase activity, in Testis (PMID 32911041)
- Ascorbic Acid inhibits the reaction [the compound results in increased apoptotic chromosome condensation], in Cerebral Cortex (PMID 35187746)
- Ascorbic Acid inhibits the reaction [the compound results in increased apoptotic chromosome condensation], in Hippocampus (PMID 35187746)
- the compound results in increased apoptotic chromosome condensation, in Cerebral Cortex (PMID 35187746)
- the compound results in increased apoptotic chromosome condensation, in Hippocampus (PMID 35187746)
- Ascorbic Acid inhibits the reaction [[the compound affects detection of oxidative stress] which results in increased abundance of Nitrites], in Corpus Striatum (PMID 35187746)
- Ascorbic Acid inhibits the reaction [[the compound affects detection of oxidative stress] which results in increased abundance of Nitrites], in Hippocampus (PMID 35187746)
- Ascorbic Acid inhibits the reaction [[the compound affects detection of oxidative stress] which results in increased abundance of Nitrites], in Frontal Lobe (PMID 35187746)
- the compound affects detection of oxidative stress, in Corpus Striatum (PMID 35187746)
- the compound affects detection of oxidative stress, in Hippocampus (PMID 35187746)
- the compound affects detection of oxidative stress, in Frontal Lobe (PMID 35187746)
- the compound affects detection of oxidative stress, in Cerebellum (PMID 35187746)
- [the compound affects detection of oxidative stress] which results in increased abundance of Nitrites, in Corpus Striatum (PMID 35187746)
- [the compound affects detection of oxidative stress] which results in increased abundance of Nitrites, in Hippocampus (PMID 35187746)
- [the compound affects detection of oxidative stress] which results in increased abundance of Nitrites, in Frontal Lobe (PMID 35187746)
- [the compound affects detection of oxidative stress] which results in increased abundance of Nitrites, in Cerebellum (PMID 35187746)
- the compound results in decreased estradiol 17-beta-dehydrogenase activity, in Testis (PMID 32911041)
- Ascorbic Acid inhibits the reaction [the compound affects exploration behavior] (PMID 35187746)
- the compound affects exploration behavior (PMID 35187746)
- the compound results in decreased flagellated sperm motility, in Testis, Spermatozoa (PMID 39106537)
- [Zinc Sulfate results in increased abundance of Zinc] inhibits the reaction [the compound results in decreased flagellated sperm motility], in Testis, Spermatozoa (PMID 39106537)
- [the compound results in decreased follicle-stimulating hormone secretion] which results in decreased secretion of FSHB protein, in Serum (PMID 39106537)
- [Zinc Sulfate results in increased abundance of Zinc] inhibits the reaction [[the compound results in decreased follicle-stimulating hormone secretion] which results in decreased secretion of FSHB protein], in Serum (PMID 39106537)
- Ascorbic Acid inhibits the reaction [[the compound affects glutathione metabolic process] which results in decreased abundance of Glutathione], in Corpus Striatum (PMID 35187746)
- Ascorbic Acid inhibits the reaction [[the compound affects glutathione metabolic process] which results in decreased abundance of Glutathione], in Hippocampus (PMID 35187746)
- Ascorbic Acid inhibits the reaction [[the compound affects glutathione metabolic process] which results in decreased abundance of Glutathione], in Frontal Lobe (PMID 35187746)
- Ascorbic Acid inhibits the reaction [[the compound affects glutathione metabolic process] which results in decreased abundance of Glutathione], in Cerebellum (PMID 35187746)
- the compound affects glutathione metabolic process, in Testis (PMID 32911041)
- the compound affects glutathione metabolic process, in Corpus Striatum (PMID 35187746)
- the compound affects glutathione metabolic process, in Hippocampus (PMID 35187746)
- the compound affects glutathione metabolic process, in Frontal Lobe (PMID 35187746)
- the compound affects glutathione metabolic process, in Cerebellum (PMID 35187746)
- [the compound affects glutathione metabolic process] which results in decreased abundance of Glutathione, in Testis (PMID 32911041)
- [the compound affects glutathione metabolic process] which results in decreased abundance of Glutathione, in Corpus Striatum (PMID 35187746)
- [the compound affects glutathione metabolic process] which results in decreased abundance of Glutathione, in Hippocampus (PMID 35187746)
- [the compound affects glutathione metabolic process] which results in decreased abundance of Glutathione, in Frontal Lobe (PMID 35187746)
- [the compound affects glutathione metabolic process] which results in decreased abundance of Glutathione, in Cerebellum (PMID 35187746)
- the compound results in decreased glutathione peroxidase activity, in Testis (PMID 32911041)
- the compound results in decreased glutathione transferase activity, in Testis (PMID 32911041)
- Ascorbic Acid inhibits the reaction [the compound affects grooming behavior] (PMID 35187746)
- the compound affects grooming behavior (PMID 35187746)
- the compound inhibits the reaction [Deferoxamine results in increased histamine secretion mediated by immunoglobulin], in Peritoneum, Mast Cells (PMID 6188682)
- Ascorbic Acid inhibits the reaction [[the compound affects lipid catabolic process] which results in increased abundance of Malondialdehyde], in Corpus Striatum (PMID 35187746)
- Ascorbic Acid inhibits the reaction [[the compound affects lipid catabolic process] which results in increased abundance of Malondialdehyde], in Hippocampus (PMID 35187746)
- Ascorbic Acid inhibits the reaction [[the compound affects lipid catabolic process] which results in increased abundance of Malondialdehyde], in Frontal Lobe (PMID 35187746)
- the compound affects lipid catabolic process, in Testis (PMID 32911041)
- the compound affects lipid catabolic process, in Corpus Striatum (PMID 35187746)
- the compound affects lipid catabolic process, in Hippocampus (PMID 35187746)
- the compound affects lipid catabolic process, in Frontal Lobe (PMID 35187746)
- the compound affects lipid catabolic process, in Cerebellum (PMID 35187746)
- [the compound affects lipid catabolic process] which results in increased abundance of Malondialdehyde, in Corpus Striatum (PMID 35187746)
- [the compound affects lipid catabolic process] which results in increased abundance of Malondialdehyde, in Hippocampus (PMID 35187746)
- [the compound affects lipid catabolic process] which results in increased abundance of Malondialdehyde, in Frontal Lobe (PMID 35187746)
- [the compound affects lipid catabolic process] which results in increased abundance of Malondialdehyde, in Cerebellum (PMID 35187746)
- [the compound affects lipid catabolic process] which results in increased abundance of Thiobarbituric Acid Reactive Substances, in Testis (PMID 32911041)
- Ascorbic Acid inhibits the reaction [the compound affects locomotion involved in locomotory behavior] (PMID 35187746)
- the compound affects locomotion involved in locomotory behavior (PMID 35187746)
- [the compound results in decreased luteinizing hormone secretion] which results in decreased secretion of LHB protein, in Serum (PMID 39106537)
- [Zinc Sulfate results in increased abundance of Zinc] inhibits the reaction [[the compound results in decreased luteinizing hormone secretion] which results in decreased secretion of LHB protein], in Serum (PMID 39106537)
- Ascorbic Acid inhibits the reaction [the compound affects memory] (PMID 35187746)
- the compound affects memory (PMID 35187746)
- [the compound results in increased negative regulation of catalase activity] which results in decreased activity of CAT protein, in Testis (PMID 39106537)
- [Zinc Sulfate results in increased abundance of Zinc] inhibits the reaction [[the compound results in increased negative regulation of catalase activity] which results in decreased activity of CAT protein], in Testis (PMID 39106537)
- the compound results in increased negative regulation of glutathione biosynthetic process, in Liver (PMID 37045926)
- [Food Preservatives results in increased abundance of the compound] which results in increased negative regulation of humoral immune response mediated by circulating immunoglobulin, in Serum (PMID 32179172)
- [Food Preservatives results in increased abundance of the compound] which results in increased negative regulation of innate immune response, in Serum (PMID 32179172)
- [Food Preservatives results in increased abundance of the compound] which results in increased negative regulation of lysozyme activity, in Serum (PMID 32179172)
- [Food Preservatives results in increased abundance of the compound] which results in increased negative regulation of phagocytosis, in Serum, Neutrophils (PMID 32179172)
- the compound results in increased negative regulation of superoxide dismutase activity, in Testis (PMID 39106537)
- [Zinc Sulfate results in increased abundance of Zinc] inhibits the reaction [the compound results in increased negative regulation of superoxide dismutase activity], in Testis (PMID 39106537)
- Ascorbic Acid inhibits the reaction [the compound results in increased neuron death], in Cerebral Cortex (PMID 35187746)
- Ascorbic Acid inhibits the reaction [the compound results in increased neuron death], in Hippocampus (PMID 35187746)
- the compound results in increased neuron death, in Cerebral Cortex (PMID 35187746)
- the compound results in increased neuron death, in Hippocampus (PMID 35187746)
- the compound affects nitric oxide metabolic process, in Testis (PMID 32911041)
- [the compound affects nitric oxide metabolic process] which results in increased abundance of Nitric Oxide, in Testis (PMID 32911041)
- the compound results in increased positive regulation of inflammatory response, in Liver, Portal System (PMID 37045926)
- [[Food Preservatives results in increased abundance of the compound] which results in increased positive regulation of interleukin-4 production] which results in increased secretion of IL4 protein, in Serum (PMID 32179172)
- the compound results in increased positive regulation of lipid catabolic process, in Liver (PMID 37045926)
- the compound results in increased positive regulation of monocyte extravasation, in Liver, Portal System (PMID 37045926)
- [the compound results in increased prolactin secretion] which results in increased secretion of PRL protein, in Serum (PMID 39106537)
- [Zinc Sulfate results in increased abundance of Zinc] inhibits the reaction [[the compound results in increased prolactin secretion] which results in increased secretion of PRL protein], in Serum (PMID 39106537)
- Coconut Oil affects the reaction [the compound results in decreased short-term memory] (PMID 38243570)
- the compound results in decreased short-term memory (PMID 36265761, 38243570)
- [Zinc Sulfate results in increased abundance of Zinc] inhibits the reaction [the compound results in decreased short-term memory] (PMID 36265761)
- the compound affects spermatogenesis, in Spermatozoa (PMID 32911041)
- the compound results in decreased spermatogenesis, in Testis, Spermatozoa (PMID 39106537)
- [Zinc Sulfate results in increased abundance of Zinc] inhibits the reaction [the compound results in decreased spermatogenesis], in Testis, Spermatozoa (PMID 39106537)
- the compound results in decreased sperm motility, in Spermatozoa (PMID 32911041)
- Ascorbic Acid inhibits the reaction [the compound results in decreased superoxide dismutase activity], in Corpus Striatum (PMID 35187746)
- Ascorbic Acid inhibits the reaction [the compound results in decreased superoxide dismutase activity], in Hippocampus (PMID 35187746)
- Ascorbic Acid inhibits the reaction [the compound results in decreased superoxide dismutase activity], in Cerebellum (PMID 35187746)
- the compound results in decreased superoxide dismutase activity, in Testis (PMID 32911041)
- the compound results in decreased superoxide dismutase activity, in Corpus Striatum (PMID 35187746)
- the compound results in decreased superoxide dismutase activity, in Hippocampus (PMID 35187746)
- the compound results in decreased superoxide dismutase activity, in Frontal Lobe (PMID 35187746)
- the compound results in decreased superoxide dismutase activity, in Cerebellum (PMID 35187746)
- the compound affects testosterone biosynthetic process, in Plasma (PMID 32911041)
- [the compound affects testosterone biosynthetic process] which results in decreased abundance of Testosterone, in Plasma (PMID 32911041)
- [the compound results in decreased testosterone secretion] which results in decreased secretion of Testosterone, in Serum (PMID 39106537)
- [Zinc Sulfate results in increased abundance of Zinc] inhibits the reaction [[the compound results in decreased testosterone secretion] which results in decreased secretion of Testosterone], in Serum (PMID 39106537)

Compound: Sodium Benzoate (MeSH D020160)
